luteolin biosynthesis

Organisms with evidence: Arabidopsis thaliana col, Gerbera hybrid cultivar, Oryza sativa, Perilla frutescens, Petroselinum crispum
Source: MetaCyc

Identifier: PWY-5060
Pathway class: Flavone Biosynthesis
Linked pathways: (2S)-naringenin -> flavonoid biosynthesis
Expected taxonomic range: Magnoliopsida
References: PMID 2221917, 11130659, 11773526, 11516175, 12782296, 16137727, 10652133, 3738520

Summary:
General Background

Flavones such as apigenin and luteolin represent one of the most abundant and important subclasses of the 9000 flavonoids described so far [PMID 10652133]. Flavones belong to the most widespread compounds in plants and have been found in all major land-plant lineages.

The biosynthesis of flavones has been studied intensively because of their contribution to unique physiological and developmental processes in plants. Luteolin has a defined role as a signalling molecule involved in the induction and expression of nodulation genes [PMID 3738520]. Flavones in general have been demonstrated to be significantly involved in the evolvement of the preferred attractant for bee pollinators, i.e. blue flower colours which are restricted to the higher developed angiosperm plant families [PMID 11130659]. In addition, flavones possess antioxidative activity [PMID 11516175] frequently employed in the prevention of cancer and coronary heart disease [PMID 16137727].

About This Pathway

The oxidation of flavanones to flavones is catalyzed by flavone synthases introducing a double bound between the C atoms 2 and 3 of the C-ring. Interestingly, the biosynthesis of flavone is carried out by two completely different flavone synthases, i.e. flavone synthase I (EC 1.14.11.22) and flavone synthase II.

While flavone synthase II (FNS II), a membrane bound cytochrome P450 dependent monooxygenase is found in many plant families the soluble dioxygenase flavone synthase I (FNS I) has only been isolated from members of the Apiacea family to date [PMID 2221917]. FNS I belongs to the family of 2-oxoglutarate-dependent dioxygenases which are involved in many different metabolic processes of plants, bacteria, fungi and animals [PMID 11516175]. Among the five 2-oxoglutarate-dependent enzymes involved in flavonoid biosynthesis (compare flavonol biosynthesis) FNS I is considered highly pathway specific because of its distinct substrate specificity [PMID 12782296].

The flavone synthases I and II catalyze the 2,3-desaturation of the flavanone in one step, i.e. the formation of apigenin from naringnin and luteollin from eriodictyol, respectively (this pathway). Although it had been suggested that FSN I may catalyze a sequential C3 hydroxylation and dehydration a vicinal desaturation without the release of a free intermediate was experimentally verified [PMID 12782296]. The formation of the dihydroxylated B-ring compound luteolin requires an additional hydroxylation step carried out by the cytochrome P450 dependent monooxygenase flavonoid 3'(β)-hydroxylase [PMID 11773526] [Ueyama02]. The two possible routes leading to luteolin (via eridictyol or apigenin) are displayed in this pathway.

Steps:
1. (2S)-naringenin + oxygen + a reduced [NADPH-hemoprotein reductase] => (2S)-eriodictyol + an oxidized [NADPH-hemoprotein reductase] + H2O + H+ (EC 1.14.14.82; RXN-7652)
   enzyme: (2S)-naringenin 3'-hydroxylase [Catharanthus roseus], encoded by CYP76B6 (Q8VWZ7)
   enzyme: (2S)-naringenin 3'-hydroxylase [Perilla frutescens], encoded by CYP75B4 (Q93XJ2)
   enzyme: naringenin,NADPH:oxygen oxidoreductase (3-hydroxylating) [Arabidopsis thaliana], encoded by CYP75B1 (At5g07990)
2. (2S)-eriodictyol + a reduced [NADPH-hemoprotein reductase] + oxygen => luteolin + an oxidized [NADPH-hemoprotein reductase] + 2 H2O (EC 1.14.19.76; RXN-7653)
   enzyme: luteolin synthase [Oryza sativa], encoded by CYP93G1 (Os04g0101400)
   enzyme: luteolin synthase II, gene not recorded (protein flavone synthase II); inhibited by Fe2+, ancymidol
   enzyme: luteolin synthase II [Gerbera hybrid cultivar], encoded by CYP93B2
3. (2S)-eriodictyol + 2-oxoglutarate + oxygen => luteolin + succinate + CO2 + H2O (EC 1.14.20.5; RXN-7687)
   enzyme: eriodictyol: 2-oxoglutarate oxygen oxidoreductase [Petroselinum crispum], encoded by FNSI (Q7XZQ8); cofactors: Fe2+, L-ascorbate; inhibited by Zn2+, 2,4-pyridinedicarboxylate, Cu2+
   follows step 1
4. (2S)-naringenin + a reduced [NADPH-hemoprotein reductase] + oxygen => apigenin + an oxidized [NADPH-hemoprotein reductase] + 2 H2O + H+ (EC 1.14.19.76; RXN-7650)
   enzyme: apigenin synthase II [Ocimum basilicum], encoded by CYP93B23 (M1L7D1)
   enzyme: apigenin synthase [Oryza sativa], encoded by CYP93G1 (Os04g0101400)
   enzyme: apigenin synthase II, gene not recorded (protein flavone synthase II); inhibited by Fe2+, ancymidol
   enzyme: apigenin synthase II [Gerbera hybrid cultivar], encoded by CYP93B2
5. (2S)-naringenin + 2-oxoglutarate + oxygen => apigenin + succinate + CO2 + H2O + H+ (EC 1.14.20.5; RXN-7686)
   enzyme: flavone synthase, gene not recorded
   enzyme: naringenin 2-oxoglutarate oxygen oxidoreductase, gene not recorded (protein flavone synthase I); activated by L-ascorbate, Fe2+
   enzyme: naringenin,2-oxoglutarate oxygen oxidoreductase [Petroselinum crispum], encoded by FNSI (Q7XZQ8); cofactors: Fe2+, L-ascorbate; inhibited by 2,4-pyridinedicarboxylate, Zn2+, Cu2+
   enzyme: naringenin,2-oxoglutarate oxygen oxidoreductase [Equisetum arvense], encoded by FNS
   enzyme: naringenin,2-oxoglutarate oxygen oxidoreductase [Oryza sativa], encoded by FNS I-1
6. apigenin + a reduced [NADPH-hemoprotein reductase] + oxygen => luteolin + an oxidized [NADPH-hemoprotein reductase] + H2O (EC 1.14.14.82; RXN66-587)
   enzyme: apigenin 3'-hydroxylase [Oryza sativa], encoded by CYP75B4 (Os10g0317900)
   enzyme: apigenin 3'-hydroxylase [Homo sapiens], encoded by CYP1A2 (P05177); inhibited by fluvoxamine; located in endoplasmic reticulum membrane, endoplasmic reticulum
   enzyme: apigenin 3'-monooxygenase [Oryza sativa], encoded by CYP75B3 (Os10g0320100)
   enzyme: apigenin 3'-hydroxylase [Perilla frutescens], encoded by CYP75B4 (Q93XJ2)
   enzyme: apigenin 3'-hydroxylase [Homo sapiens], encoded by CYP3A4 (P08684); located in endoplasmic reticulum membrane, cytoplasm, endoplasmic reticulum
   follows step 4

Genes (12): CYP76B6, CYP75B4, CYP75B1, CYP93G1, CYP93B2, FNSI, CYP93B23, FNS, FNS I-1, CYP1A2, CYP75B3, CYP3A4
